Biological consequences of activation of KEAP1-NRF2 and HSF1 pathways by lipid-derived electrophiles
Regulation of stress signaling pathways by protein lipoxidation. Tommi Patinen, et al. Redox Biol. 2019 May;23:101114. PMC6859545, F5

Biological consequences of activation of KEAP1-NRF2 and HSF1 pathways by lipid-derived electrophiles. Both KEAP1-NRF2 and HSF1 pathways are modified with diverse set of exo- or endogenous compounds , , , , , , , , , . In the light of maintaining redox-homeostasis, both pathways reduce proteotoxic stress and inflammation. There are evidences of cross-talk between these two pathways by certain compounds and also cross-protection by encoded genes during the course of their diverse signaling mechanisms. Reviewed: . These pathways perform and maintain important cellular functions as well as some key regulatory effects, which make them interesting in the context of health and disease. The KEAP1-NRF2 pathway can modulate apoptosis , metabolic control , mitochondrial biogenesis and critical steps in the development of organisms , , . Like NRF2, HSF1 also has important role in the normal development , , regulation of normal chaperone machinery and glucose metabolism .

Possible Mus musculus genes, matched automatically to the figure's text: cla, oh, Hc
